Recent Advances in Enhancing the Therapeutic Index of PARP Inhibitors in Breast Cancer
Recent Advances in Enhancing the Therapeutic Index of PARP Inhibitors in Breast Cancer. Camille Franchet, et al. Cancers (Basel). 2021 Aug;13(16):4132. PMC8392832, F3

Rationale for targeting theta-mediated end joining (TMEJ) in PARPi-resistant breast cancers. The poly(ADP-ribose) polymerase (PARP) is responsible for the repair of single-stranded DNA (ssDNA) breaks. The PARP inhibitors inhibit the catalytic activity of PARP and can trap PARP proteins on the DNA. These bulky complexes impede the progression of DNA replication forks, which stall, leads to unloading of the replicative helicase and DNA polymerases, and creates a single-ended DSB. When a converging fork is coming, a double-ended DSB is generated. This DSB can be resolved by a functional HR machinery, leading to cell survival. When HR is defective, the damage persists, leading to cell death. One mechanism explaining primary or secondary resistance to PARPi relies on the activation of the alternative Polθ-mediated End-Joining (TMEJ) DSB repair pathway which can rescue HR defect. Abbreviations: HR = homologous recombination; ssDNA = single-stranded DNA.
